L-serine biosynthesis in Shewanella putrefaciens (strain CN-32 / ATCC BAA-453)

Class: Amino-acid biosynthesis

Sub-pathway: L-serine from 3-phospho-D-glycerate
Step 2 of 3: Phosphoserine aminotransferase, gene serC (Sputcn32_2069), UniProt A4Y757, EC 2.6.1.52
  O-phospho-L-serine + 2-oxoglutarate = 3-phosphooxypyruvate + L-glutamate [RHEA:14329]
  4-(phosphooxy)-L-threonine + 2-oxoglutarate = (R)-3-hydroxy-2-oxo-4-phosphooxybutanoate + L-glutamate [RHEA:16573]
  Cofactors: pyridoxal 5'-phosphate
  Location: Cytoplasm
  Function: Catalyzes the reversible conversion of 3-phosphohydroxypyruvate to phosphoserine and of 3-hydroxy-2-oxo-4-phosphonooxybutanoate to phosphohydroxythreonine.
  Evidence for the pathway: by sequence model
